Quin2-acetoxymethyl ester
Bos taurus, Comparative Toxicogenomics Database, MeSH C035738

Effects on cell and tissue processes:
- Quin2-acetoxymethyl ester results in decreased positive regulation of cell population proliferation, in Pulmonary Artery, Endothelial Cells, Cells, Cultured (PMID 11178103)
- Quin2-acetoxymethyl ester inhibits the reaction [Resveratrol results in increased regulation of cell shape], in Pulmonary Artery, Endothelial Cells, Cells, Cultured (PMID 11178103)
